Mathematical model of malaria transmission between humans and mosquitoes.
Publication: A comprehensive model of spread of malaria in humans and mosquitos | Amy Turner, Chanok Jung, Pan Tan, Srinivas Gotika, Vijay Mago | IEEE , 6/ 2015 , DOI: 10.1109/SECON.2015.7132968 | Department of Computer Science, Troy University, AL - 36082, USA. | Mathematical models have the capability to incorporate statistical data so that infectious diseases can be studied in-depth. In this article, we use mathematical modeling to study malaria through a combination of the Susceptible, Exposed, Infectious and Recovered (SEIR) Model for humans; Susceptible, Exposed and Infectious (SEI) Model for mosquitos; and the Four Stage Life Cycle Model of the mosquito. Due to the fact that malaria is spread to humans through the bite of a female mosquito that has been infected by the plasmodium parasite, the impacts of mosquitos are also studied in this paper using the SEI Model. Finally, the growth of the mosquito population is directly related to the spread of malaria, the Four Stage Life Cycle is incorporated to model the effects of climate change and interspecies competition within the mosquito life cycle stages of Egg, Larvae, and Pupae. The combination of these models are used to show the growth and spread of malaria.

Format: SBML (L2V4)

Annotations: isVersionOf (1 statement); isDescribedBy (1 statement); hasPart (1 statement); Experimental Factor Ontology malaria

This describes Turner2015 - Human/Mosquito SEIR/SEI Model (BioModels MODEL1805220001).